PCYT2 (phosphate cytidylyltransferase 2, ethanolamine)
Signalling relations curated in SPIKE. Organism: Homo sapiens.

Interacts with: KDM8 (Y2H) [PMID 17145710]